Organism: Homo sapiens

Regulation collected from pathway and interaction resources:
hsa-miR-125b targets the mRNA of [this gene product] [miRecords; PMID 18056640]

Intercellular roles and location: ecm, ligand, secreted

Target: CBLN2
Identifier: Q8IUK8
Protein name: Cerebellin-2